Curated chemical-gene interactions, Comparative Toxicogenomics Database
Organism: Homo sapiens

Interactions in context:
- [DDT analog co-treated with Hexachlorocyclohexane analog co-treated with the compound co-treated with Mirex co-treated with Polychlorinated Biphenyls co-treated with Chlordan co-treated with Toxaphene co-treated with Hydrocarbons, Chlorinated] inhibits the reaction [Dihydrotestosterone results in increased expression of AR mRNA] (PMID 21295777)
- [DDT analog co-treated with Hexachlorocyclohexane analog co-treated with the compound co-treated with Mirex co-treated with Polychlorinated Biphenyls co-treated with Chlordan co-treated with Toxaphene co-treated with Aldrin co-treated with Dieldrin] results in increased expression of ESR1 mRNA (PMID 21295777)

Compound: Chlorobenzenes (MeSH D002722)
